Cell Death in Reperfused Myocardial InfarctionA schematic illustration of mechanisms contributing to multiple cell death pathways attributable to necrosis, necroptosis, apoptosis, autophagy, ferroptosis and pyroptosis
Reperfused Myocardial Infarction. Rohan Dharmakumar, et al. JACC Adv. 2025 Feb;4(2). PMC11905164, F2

Mechanisms of Cell Death in Reperfused Myocardial InfarctionA schematic illustration of mechanisms contributing to multiple cell death pathways attributable to necrosis, necroptosis, apoptosis, autophagy, ferroptosis and pyroptosis. Necrosis is the cell death which is morphologically characterized by rupture of mitochondria, rupture of the sarcolemma and an inflammatory response.14,16,97 Traditionally, all IS which was quantified by lack of triphenyl tetrazolium chloride (TTC) staining98 or gadolinium contrast enhancement in CMR99 was considered as necrosis. It is currently unclear to which extent the novel, more regulated modes of cell death are reflected in lack of TTC staining or contrast-enhanced CMR. Apoptosis is, in strong contrast to necrosis, morphologically characterized by lack of sarcolemmal rupture and lack of an inflammatory reaction; the nucleus displays chromatin condensation and DNA fragmentation, and mitochondria are small and rounded. Necroptosis shares features with both necrosis and apoptosis, is characterized by sarcolemmal rupture but still a regulated mode of cell death which is initiated by sarcolemmal receptors, resulting in a characteristic necrosome complex of receptor-interacting protein kinase, death domain proteins and caspases which induce cytoplasmic and organelle disintegration.100,101 Pyroptosis is an "inflammatory" mode of cell death in response to damage-associated molecular patterns (DAMPs) such as mitochondrial DNA and pathogen-associated molecular patterns (PAMPs) such as endotoxins.102,103 Ferroptosis was originally related to iron overload and the generation of reactive oxygen species but is now more precisely related to a deficiency or reduced activity of glutathione peroxidase 4 (GPX4). This reduction of GPX4 activity increases the formation reactive oxygen species (ROS), which cause lipid peroxidation and damage to cellular organelles and sarcolemma.104,105 Autophagy differs from the other regulated modes of cell death in that it serves primarily a physiological function, that is, the removal and re-circulation of damaged cellular organelle material, notably mitochondria, through a signaling pathway which centers on the inhibition of the mammalian target of rapamycin (mTOR) and induces the formation of double-membrane autophagosome vesicles.106, 107, 108 Adapted with permission from Heusch.17
